One subsystem of Human-GEM, a genome-scale metabolic model of Homo sapiens: 148 reactions and 121 genes.

- CoA + H+ + N-arachidonoylglycine ⇌ arachidonoyl-CoA + glycine in the mitochondria. glycine N-acyltransferase (N-arachidonoylglycine) (EC 2.3.1.13), encoded by GLYAT or GLYATL2 or GLYATL1. PMID 10903396, 10079066. MetaNetX MNXR129238.
- O2 + tryptophan → L-formylkynurenine in the cytosol. L-tryptophan:oxygen 2,3-oxidoreductase (decyclizing) (EC 1.13.11.11, 1.13.11.52), encoded by IDO1 or TDO2 or IDO2. PMID 10564724, 446865, 7514170. Rhea 24536; KEGG R00678; MetaNetX MNXR146593.
- H2O + L-formylkynurenine → formate + H+ + kynurenine in the cytosol. arylformamidase (L-formylkynurenine) (EC 3.5.1.49, 3.5.1.9), encoded by AFMID. Rhea 13009; KEGG R01959; MetaNetX MNXR153575.
- H+ + kynurenine + NADPH + O2 → 3-hydroxy-L-kynurenine + H2O + NADP+ in the cytosol. L-Kynurenine,NADPH:oxygen oxidoreductase (3-hydroxylating) (EC 1.14.13.9), encoded by KMO. Rhea 20548; KEGG R01960; MetaNetX MNXR100947.
- 3-hydroxy-L-kynurenine + H2O → 3-hydroxyanthranilate + alanine in the cytosol. 3-Hydroxy-L-kynurenine hydrolase (EC 3.7.1.3), encoded by KYNU. Rhea 25143; KEGG R02668; MetaNetX MNXR100656.
- 2 3-hydroxyanthranilate + 4 O2 → cinnavalininate + 4 H+ + 2 H2O2 + 2 O2- in the cytosol. catalase (3-hydroxyanthranilate) (EC 1.11.1.6), encoded by CAT. KEGG R02670; MetaNetX MNXR191236.
- 3-hydroxy-L-kynurenine + AKG → 4-(2-amino-3-hydroxyphenyl)-2,4-dioxobutanoate + glutamate in the cytosol. 3-hydroxy-L-kynurenine:2-oxoglutarate aminotransferase (EC 2.6.1.7), encoded by AADAT or KYAT3 or KYAT1. PMID 1017797. Rhea 65888; KEGG R04171; MetaNetX MNXR108708, MNXR94895.
- 4-(2-amino-3-hydroxyphenyl)-2,4-dioxobutanoate → H2O + xanthurenate in the cytosol. 4-(2-amino-3-hydroxyphenyl)-2,4-dioxobutanoate to xanthurenate conversion, no gene assigned. PMID 18124509, 6027578. Rhea 65893; KEGG R03954; MetaNetX MNXR105360, MNXR108552.
- 3-hydroxykynurenine-O-beta-D-glucoside + AKG ⇌ glutamate + H2O + xanthurenate-8-O-beta-D-glucoside in the cytosol. glutamic-oxaloacetic transaminase 1 like (EC 2.6.1.-), encoded by GOT1L1. PMID 10409626. MetaNetX MNXR103701.
- AKG + phenylalanine ⇌ glutamate + phenylpyruvate in the cytosol. L-Phenylalanine:2-oxoglutarate aminotransferase (EC 2.6.1.1, 2.6.1.5, 2.6.1.57), encoded by GOT1 or GOT2 or TAT. Rhea 25152; KEGG R00694; MetaNetX MNXR126234.
- O2 + phenylpyruvate → 2-hydroxyphenylacetate + CO2 in the cytosol. Phenylpyruvate:oxygen oxidoreductase (hydroxylating,decarboxylating) (EC 1.13.11.27), encoded by HPD. Rhea 31107; KEGG R01372; MetaNetX MNXR126511.
- phenylpyruvate → 2-hydroxy-3-phenylpropenoate in the cytosol. Phenylpyruvate keto-enol-isomerase (EC 5.3.2.1), encoded by MIF. KEGG R01378; MetaNetX MNXR197252.
- 3-hydroxy-L-kynurenine + AKG → glutamate + H2O + xanthurenate in the cytosol. kynurenine-oxoglutarate transaminase (3-hydroxy-L-kynurenine) (EC 2.6.1.7), encoded by AADAT or KYAT3 or KYAT1. PMID 10559215, 8908429. Rhea 65884; MetaNetX MNXR162468.
- AKG + kynurenine → 4-hydroxy-2-quinolinecarboxylic acid + glutamate + H2O in the cytosol. kynurenine-oxoglutarate transaminase (AKG) (EC 2.6.1.7), encoded by KYAT3 or KYAT1. PMID 10756023. Rhea 65561; KEGG R12688; MetaNetX MNXR162453.
- H2O + kynurenine → alanine + anthranilate + H+ in the cytosol. L-Kynurenine hydrolase (EC 3.7.1.3), encoded by KYNU. PMID 12850267, 2243296, 2732805, 377059, 501446, 6027578, 6466295. Rhea 16813; KEGG R00987; MetaNetX MNXR100946.
- 2 H+ + kynurenine + UDP-glucuronate → 3-hydroxykynurenine-O-beta-D-glucoside + UDP in the cytosol. kynurenine glucuronidation, no gene assigned. MetaNetX MNXR205613.
- 3-hydroxykynurenine-O-beta-D-glucoside + NADH → 4-(2-amino-3-hydroxyphenyl)-4-oxobutanoic acid-O-glucoside + NAD+ + NH3 in the cytosol. 3-hydroxykynurenine-O-beta-D-glucoside reduction (EC 3.5.4.-), no gene assigned. PMID 10409626. MetaNetX MNXR103675.
- 3-hydroxykynurenine-O-beta-D-glucoside + GSH ⇌ glutathionyl-3-hydroxykynurenine glucoside + H2O in the cytosol. glutathione transferase (3-hydroxykynurenine-O-beta-D-glucoside) (EC 2.5.1.18), encoded by MGST1 or GSTO2 or GSTP1 or MGST2 or GSTZ1 or GSTT2B or GSTM1 or GSTM5 or GSTM3 or MGST3 or GSTO1 or HPGDS or GSTM4 or GSTA4 or GSTA3 or GSTA5 or GSTK1 or GSTM2 or GSTA1 or GSTA2. PMID 10409626. MetaNetX MNXR143337.
- H2O + L-formylkynurenine → alanine + formylanthranilate + H+ in the cytosol. Formylkynurenine hydrolase (EC 3.7.1.3), encoded by KYNU. PMID 11354681, 162555, 17334708, 1772066. KEGG R03936; MetaNetX MNXR101060, MNXR108539.
- formylanthranilate + H2O → anthranilate + formate + H+ in the cytosol. N-Formylanthranilate amidohydrolase (EC 3.5.1.9), encoded by AFMID. PMID 4140137, 4190298. KEGG R00988; MetaNetX MNXR105316.
- 2-amino-3-carboxymuconate semialdehyde + H+ → 2-aminomuconate semialdehyde + CO2 in the cytosol. 2-Amino-3-carboxymuconate semialdehyde carboxy-lyase (EC 4.1.1.45), encoded by ACMSD. PMID 12140278. KEGG R04323; MetaNetX MNXR197736.
- 2-aminomuconate semialdehyde → H+ + H2O + picolinic acid in the cytosol. 2-aminomuconate semialdehyde to picolinic acid conversion, no gene assigned. PMID 9291104. KEGG R11022; MetaNetX MNXR195554.
- 2-aminomuconate semialdehyde + H2O + NAD+ → 2-aminomuconate + 2 H+ + NADH in the cytosol. 2-Aminomuconate semialdehyde:NAD+ 6-oxidoreductase (EC 1.2.1.32), encoded by ALDH8A1. KEGG R03889.
- 2-aminomuconate + H2O + NADPH → 2-oxoadipate + NADP+ + NH3 in the cytosol. 2-aminomuconate reduction (EC 1.5.1.-), no gene assigned. KEGG R01938.
- FAD + glutaryl-CoA + H+ → CO2 + crotonyl-CoA + FADH2 in the mitochondria. glutaryl-CoA:electron-transfer flavoprotein 2,3-oxidoreductase (decarboxylating) (EC 1.3.8.6), encoded by GCDH. PMID 3081514. Rhea 30847; KEGG R02487; MetaNetX MNXR198804.
- H+ + tryptophan → CO2 + tryptamine in the cytosol. L-tryptophan decarboxy-lyase (EC 4.1.1.28), encoded by DDC. Rhea 30339; KEGG R00685; MetaNetX MNXR145476.
- SAM + tryptamine → H+ + N-methyltryptamine + SAH in the cytosol. S-Adenosyl-L-methionine:amine N-methyltransferase (EC 2.1.1.49), encoded by INMT. KEGG R02174; MetaNetX MNXR195676.
- formaldehyde + tryptamine → 1,2,3,4-tetrahydro-beta-carboline + H2O in the cytosol. Pictet-Spengler condensation of tryptamine with formaldehyde, no gene assigned. PMID 8891913. MetaNetX MNXR138761.
- H2O + O2 + tryptamine → H+ + H2O2 + indole-3-acetaldehyde + NH3 in the cytosol. Tryptamine:oxygen oxidoreductase(deaminating) (EC 1.4.3.4, 1.4.3.22), encoded by AOC1 or MAOB or MAOA. Rhea 59416; KEGG R02173; MetaNetX MNXR104952.
- H2O + indole-3-acetaldehyde + NAD+ → 2 H+ + indoleacetate + NADH in the cytosol. Indole-3-acetaldehyde:NAD+ oxidoreductase (EC 1.2.1.3), encoded by ALDH3A2 or ALDH2 or ALDH1B1 or ALDH9A1 or ALDH7A1. Rhea 30867; KEGG R02678; MetaNetX MNXR95744.
- indoleacetate + SAM → methyl-indole-3-acetate + SAH in the cytosol. S-adenosyl-L-methionine:(indol-3-yl)acetate O-methyltransferase (EC 2.1.1.6), encoded by COMT or TOMT. PMID 8527006. Rhea 36131; KEGG R10452; MetaNetX MNXR188780.
- mannose + tryptophan → 1-(1,2,3,4,5-pentahydroxypent-1-yl)-1,2,3,4-tetrahydro-beta-carboline-3-carboxylate + H2O in the cytosol. 1-(1,2,3,4,5-pentahydroxypent-1-yl)-1,2,3,4-tetrahydro-beta-carboline-3-carboxylate formation, no gene assigned. PMID 10493906. MetaNetX MNXR103684.
- 5-hydroxy-L-tryptophan + O2 → 5-hydroxy-N-formylkynurenine in the cytosol. 5-hydroxy-L-tryptophan:oxygen 2,3-dioxygenase (indole-decyclizing) (EC 1.13.11.52), encoded by IDO1 or IDO2. KEGG R02702; MetaNetX MNXR95083.
- 5-hydroxy-N-formylkynurenine + H2O → 5-hydroxykynurenine + formate + H+ in the cytosol. Aryl-formylamine amidohydrolase (EC 3.5.1.9), encoded by AFMID. KEGG R04911; MetaNetX MNXR143543.
- 5-hydroxykynurenine + H+ → 5-hydroxykynurenamine + CO2 in the cytosol. 5-Hydroxykynurenamine decarboxy-lyase (EC 4.1.1.28), encoded by DDC. Rhea 31219; KEGG R04909; MetaNetX MNXR95085.
- 5-hydroxykynurenamine + O2 → 4,6-dihydroxyquinoline + H+ + H2O2 + NH3 in the cytosol. 5-Hydroxykynurenamine:oxygen oxidoreductase(deaminating)(flavin-containing) (EC 1.4.3.4), encoded by MAOB or MAOA. KEGG R04908; MetaNetX MNXR95086.
- 4-hydroxy-3-nitrophenylacetate + 2 H+ ⇌ 4-hydroxyphenylacetate + nitrite in the cytosol. 4-hydroxy-3-nitrophenylacetate to 4-hydroxyphenylacetate conversion, no gene assigned. PMID 9586954. MetaNetX MNXR103598.
- 2 H+ + N,N-dimethylindoliumolate ⇌ N,N-dimethyldopaminequinone in the cytosol. N,N-dimethylindoliumolate to N,N-dimethyldopaminequinone conversion, no gene assigned. PMID 10620346. MetaNetX MNXR103857.
- 5-S-glutathionyl-dopamine ⇌ dopamine-O-quinone + GSH in the cytosol. glutathione transferase (5-S-glutathionyl-dopamine) (EC 2.5.1.18), encoded by MGST1 or GSTO2 or GSTP1 or MGST2 or GSTZ1 or GSTT2B or GSTM1 or GSTM5 or GSTM3 or MGST3 or GSTO1 or HPGDS or GSTM4 or GSTA4 or GSTA3 or GSTA5 or GSTK1 or GSTM2 or GSTA1 or GSTA2. PMID 9164836, 10903891. MetaNetX MNXR103648.
- dopamine-O-quinone + H2O2 → H+ + 2 H2O + 2,3-Dihydro-1H-Indole-5,6-Dione in the cytosol. peroxidase (dopamine-O-quinone) (EC 1.11.1.7, 1.11.1.8, 1.11.2.2), encoded by MPO or TPO or EPX or LPO. MetaNetX MNXR205616.
- aminochrome-O-semiquinone + NADP+ ⇌ 2,3-Dihydro-1H-Indole-5,6-Dione + NADPH in the cytosol. crystallin zeta (aminochrome-O-semiquinone) (EC 1.6.5.5), encoded by CRYZ. MetaNetX MNXR103530.
- 5-S-glutathionyl-adrenochrome hydroquinone ⇌ adrenochrome + GSH in the cytosol. glutathione transferase (5-S-glutathionyl-adrenochrome hydroquinone) (EC 2.5.1.18), encoded by MGST1 or GSTO2 or GSTP1 or MGST2 or GSTZ1 or GSTT2B or GSTM1 or GSTM5 or GSTM3 or MGST3 or GSTO1 or HPGDS or GSTM4 or GSTA4 or GSTA3 or GSTA5 or GSTK1 or GSTM2 or GSTA1 or GSTA2. PMID 9164836, 9038184. MetaNetX MNXR103691.
- adrenochrome-O-semiquinone + H+ + NADP+ ⇌ adrenochrome + NADPH in the cytosol. crystallin zeta (adrenochrome-O-semiquinone) (EC 1.6.5.5), encoded by CRYZ. PMID 9164836. MetaNetX MNXR103689.
- 5-S-glutathionyl-noradrenochrome hydroquinone ⇌ GSH + noradrenochrome in the cytosol. glutathione transferase (5-S-glutathionyl-noradrenochrome hydroquinone) (EC 2.5.1.18), encoded by MGST1 or GSTO2 or GSTP1 or MGST2 or GSTZ1 or GSTT2B or GSTM1 or GSTM5 or GSTM3 or MGST3 or GSTO1 or HPGDS or GSTM4 or GSTA4 or GSTA3 or GSTA5 or GSTK1 or GSTM2 or GSTA1 or GSTA2. PMID 9038184, 9164836. MetaNetX MNXR103692.
- 5-S-glutathionyl-L-dopa ⇌ GSH + L-dopaquinone in the cytosol. glutathione transferase (5-S-glutathionyl-L-dopa) (EC 2.5.1.18), encoded by MGST1 or GSTO2 or GSTP1 or MGST2 or GSTZ1 or GSTT2B or GSTM1 or GSTM5 or GSTM3 or MGST3 or GSTO1 or HPGDS or GSTM4 or GSTA4 or GSTA3 or GSTA5 or GSTK1 or GSTM2 or GSTA1 or GSTA2. PMID 10903891. MetaNetX MNXR103572.
- 5-S-glutathionyl-dopachrome hydroquinone ⇌ GSH + L-dopachrome in the cytosol. glutathione transferase (5-S-glutathionyl-dopachrome hydroquinone) (EC 2.5.1.18), encoded by MGST1 or GSTO2 or GSTP1 or MGST2 or GSTZ1 or GSTT2B or GSTM1 or GSTM5 or GSTM3 or MGST3 or GSTO1 or HPGDS or GSTM4 or GSTA4 or GSTA3 or GSTA5 or GSTK1 or GSTM2 or GSTA1 or GSTA2. PMID 10903891. MetaNetX MNXR103693.
- 2-carboxy-2,3-dihydro-5,6-dihydroxyindole + L-dopaquinone ⇌ L-dopa + L-dopachrome in the cytosol. 2-carboxy-2,3-dihydro-5,6-dihydroxyindole to L-dopa conversion, no gene assigned. PMID 11744399. KEGG R03672; MetaNetX MNXR108328.
- L-dopa + SAM → 3-O-methyldopa + H+ + SAH in the cytosol. catechol O-methyltransferase (L-dopa) (EC 2.1.1.6), encoded by COMT or TOMT. PMID 12075857. MetaNetX MNXR188776.
- H+ + L-dopa → CO2 + dopamine in the cytosol. 3,4-Dihydroxy-L-phenylalanine carboxy-lyase (EC 4.1.1.28), encoded by DDC. Rhea 12273; KEGG R02080; MetaNetX MNXR94896.
- acetaldehyde + dopamine → H2O + salsolinol in the cytosol. salsolinol formation, no gene assigned. PMID 8891913, 10556560. MetaNetX MNXR103573.
- salsolinol + SAM → H+ + SAH + salsoline in the cytosol. catechol O-methyltransferase (salsolinol to salsoline) (EC 2.1.1.6), encoded by COMT or TOMT. PMID 8891913, 10556560. MetaNetX MNXR103577.
- salsolinol + SAM → H+ + N-methylsalsolinol + SAH in the cytosol. catechol O-methyltransferase (salsolinol to N-methylsalsolinol) (EC 2.1.1.6), encoded by COMT or TOMT. PMID 10556560, 8891913. MetaNetX MNXR103578.
- dopamine + pyruvate → H2O + salsolinol-1-carboxylate in the cytosol. salsolinol-1-carboxylate formation, no gene assigned. PMID 10556560, 8891914. MetaNetX MNXR103574.
- salsolinol-1-carboxylate + SAM → H+ + SAH + salsoline-1-carboxylate in the cytosol. catechol O-methyltransferase (salsolinol-1-carboxylate) (EC 2.1.1.6), encoded by COMT or TOMT. PMID 8891913, 10556560. MetaNetX MNXR103575.
- salsolinol-1-carboxylate → 1,2-dehydrosalsolinol + CO2 + 2 H+ in the cytosol. dopa decarboxylase (salsolinol-1-carboxylate) (EC 4.1.1.28), encoded by DDC. PMID 10556560, 8891913. MetaNetX MNXR103576.
- ascorbate + dopamine + O2 → dehydroascorbic acid + H2O + noradrenaline in the cytosol. dopamine,ascorbate:oxygen oxidoreductase (beta-hydroxylating) (EC 1.14.17.1), encoded by DBH. MetaNetX MNXR192347.
- formaldehyde + noradrenaline → 4,6,7-trihydroxy-1,2,3,4-tetrahydroisoquinoline + H2O in the cytosol. Pictet-Spengler condensation of noradrenaline with formaldehyde, no gene assigned. PMID 8891913. MetaNetX MNXR103619.
- noradrenaline + SAM → adrenaline + H+ + SAH in the cytosol. S-Adenosyl-L-methionine:phenylethanolamine N-methyltransferase (EC 2.1.1.28), encoded by PNMT. Rhea 25269; KEGG R02533; MetaNetX MNXR188519.
- adrenaline + formaldehyde → H2O + N-methyl-4,6,7-trihydroxy-1,2,3,4-tetrahydroisoquinoline in the cytosol. Pictet-Spengler condensation of adrenaline with formaldehyde, no gene assigned. PMID 8891913. MetaNetX MNXR103618.
- adrenaline + H2O + O2 → 3,4-dihydroxymandelaldehyde + H2O2 + methylamine in the cytosol. monoamine oxidase (adrenaline) (EC 1.4.3.4), encoded by MAOB or MAOA. KEGG R02919; MetaNetX MNXR107825.
- 3,4-dihydroxymandelaldehyde + H2O + NAD+ → 3,4-dihydroxymandelate + 2 H+ + NADH in the cytosol. 3,4-Dihydroxymandelaldehyde:NAD+ oxidoreductase (EC 1.2.1.5), encoded by ALDH3B1 or ALDH3A1 or ALDH3B2 or ALDH1A3. PMID 10424772, 11958479, 3466164. KEGG R04882; MetaNetX MNXR94840.
- 3,4-dihydroxymandelate + SAM ⇌ H+ + SAH + vanillylmandelate in the cytosol. S-Adenosyl-L-methionine:catechol O-methyltransferase (EC 2.1.1.6), encoded by COMT or TOMT. KEGG R04887; MetaNetX MNXR198531.
- 3,4-dihydroxymandelaldehyde + H2O + NADP+ → 3,4-dihydroxymandelate + 2 H+ + NADPH in the cytosol. 3,4-Dihydroxymandelaldehyde:NADP+ oxidoreductase (EC 1.2.1.5), encoded by ALDH3B1 or ALDH3A1 or ALDH3B2. PMID 11790142, 12604221. KEGG R04883; MetaNetX MNXR94841.
- 3,4-dihydroxymandelaldehyde + H+ + NADH ⇌ 3,4-dihydroxyphenylethyleneglycol + NAD+ in the cytosol. 3,4-dihydroxyphenylethyleneglycol:NAD+ oxidoreductase (EC 1.1.1.1), encoded by ADHFE1 or ADH6 or ADH1A or ADH7 or ADH5 or ADH4 or ADH1C. Rhea 31150; KEGG R04880; MetaNetX MNXR94833.
- 3,4-dihydroxyphenylethyleneglycol + SAM → 3-methoxy-4-hydroxyphenylethyleneglycol + H+ + SAH in the cytosol. S-Adenosyl-L-methionine:catechol O-methyltransferase (EC 2.1.1.6), encoded by COMT or TOMT. KEGG R04881; MetaNetX MNXR109187.
- adrenaline + SAM → H+ + L-metanephrine + SAH in the cytosol. S-Adenosyl-L-methionine:catechol O-methyltransferase (EC 2.1.1.6), encoded by COMT or TOMT. KEGG R02920; MetaNetX MNXR198515.
- H2O + L-metanephrine + O2 → 3-methoxy-4-hydroxyphenylglycolaldehyde + H2O2 + methylamine in the cytosol. L-Metanephrine:oxygen oxidoreductase (deaminating) (flavin-containing) (EC 1.4.3.4), encoded by MAOB or MAOA. KEGG R04894; MetaNetX MNXR109199.
- 3-methoxy-4-hydroxyphenylglycolaldehyde + H2O + NAD+ → 2 H+ + NADH + vanillylmandelate in the cytosol. 3-Methoxy-4-hydroxyphenylglycolaldehyde:NAD+ oxidoreductase (EC 1.2.1.5), encoded by ALDH3B1 or ALDH3A1 or ALDH3B2. PMID 17379813, 18621017. KEGG R04891; MetaNetX MNXR198853.
- 3-methoxy-4-hydroxyphenylglycolaldehyde + H2O + NADP+ → 2 H+ + NADPH + vanillylmandelate in the cytosol. 3-Methoxy-4-hydroxyphenylglycolaldehyde:NADP+ oxidoreductase (EC 1.2.1.5), encoded by ALDH3B1 or ALDH3A1 or ALDH3B2. PMID 17379813, 18621017. KEGG R04892; MetaNetX MNXR198855.
- adrenaline + O2 → adrenochrome + H+ + 2 H2O in the cytosol. adrenaline to adrenochrome conversion, no gene assigned. MetaNetX MNXR104046.
- noradrenaline + SAM → H+ + normetanephrine + SAH in the cytosol. S-Adenosyl-L-methionine:catechol O-methyltransferase (EC 2.1.1.6), encoded by COMT or TOMT. Rhea 72247; KEGG R02534; MetaNetX MNXR146371.
- H2O + normetanephrine + O2 → 3-methoxy-4-hydroxyphenylglycolaldehyde + H+ + H2O2 + NH3 in the cytosol. L-Normetanephrine:oxygen oxidoreductase (deaminating) (copper-containing) (EC 1.4.3.4), encoded by MAOB or MAOA. KEGG R04893; MetaNetX MNXR101405.
- H2O + noradrenaline + O2 → 3,4-dihydroxymandelaldehyde + H+ + H2O2 + NH3 in the cytosol. monoamine oxidase (noradrenaline) (EC 1.4.3.4), encoded by MAOB or MAOA. KEGG R02532; MetaNetX MNXR94988.
- noradrenaline → 5 H+ + noradrenochrome in the cytosol. noradrenaline to noradrenochrome conversion, no gene assigned. MetaNetX MNXR104047.
- H+ + NADP+ + noradrenochrome-O-semiquinone ⇌ NADPH + noradrenochrome in the cytosol. crystallin zeta (noradrenochrome-O-semiquinone) (EC 1.6.5.5), encoded by CRYZ. PMID 9164836. MetaNetX MNXR103690.
- dopamine + H2O + O2 → 3,4-dihydroxyphenylacetaldehyde + H+ + H2O2 + NH3 in the cytosol. monoamine oxidase (dopamine) (EC 1.4.3.4, 1.4.3.21, 1.4.3.22), encoded by AOC1 or MAOB or AOC3 or AOC2 or MAOA. Rhea 27946; KEGG R04300; MetaNetX MNXR94989.
- 3,4-dihydroxyphenylacetaldehyde + dopamine ⇌ H2O + norlaudanosoline in the cytosol. 3,4-Dihydroxyphenylacetaldehyde hydro-lyase (adding dopamine) (EC 3.5.99.14), no gene assigned. PMID 8891913, 10556560. KEGG R04084; MetaNetX MNXR103580, MNXR108645.
- 3,4-dihydroxyphenylacetaldehyde + H2O + NAD+ → 3,4-dihydroxyphenylacetate + 2 H+ + NADH in the cytosol. 3,4-dihydroxyphenylacetaldehyde:NAD+ oxidoreductase (EC 1.2.1.5), encoded by ALDH3B1 or ALDH3A1 or ALDH3B2. Rhea 69080; KEGG R03300; MetaNetX MNXR94831.
- 3,4-dihydroxyphenylacetate + SAM → H+ + homovanillate + SAH in the cytosol. S-Adenosyl-L-methionine:catechol O-methyltransferase (EC 2.1.1.6), encoded by COMT or TOMT. KEGG R03304; MetaNetX MNXR190430.
- 3,4-dihydroxyphenylacetaldehyde + H2O + NADP+ → 3,4-dihydroxyphenylacetate + 2 H+ + NADPH in the cytosol. 3,4-Dihydroxyphenylacetaldehyde:NADP+ oxidoreductase (EC 1.2.1.5), encoded by ALDH3B1 or ALDH3A1 or ALDH3B2. KEGG R03302; MetaNetX MNXR94839.
- dopamine + SAM → 3-methoxytyramine + H+ + SAH in the cytosol. S-Adenosyl-L-methionine:catechol O-methyltransferase (EC 2.1.1.6), encoded by COMT or TOMT. Rhea 72255; KEGG R04301; MetaNetX MNXR190940.
- 3-methoxytyramine + H2O + O2 → 3-methoxy-4-hydroxyphenylacetaldehyde + H+ + H2O2 + NH3 in the cytosol. 3-Methoxytyramine:oxygen oxidoreductase (deaminating) (copper-containing) (EC 1.4.3.4), encoded by MAOB or MAOA. KEGG R04890; MetaNetX MNXR94931.
- 3-methoxy-4-hydroxyphenylacetaldehyde + H2O + NAD+ → 2 H+ + homovanillate + NADH in the cytosol. 3-Methoxy-4-hydroxyphenylacetaldehyde:NAD+ oxidoreductase (EC 1.2.1.5), encoded by ALDH3B1 or ALDH3A1 or ALDH3B2 or ALDH1A3. PMID 17379813, 18621017. KEGG R04888; MetaNetX MNXR94912.
- 3-methoxy-4-hydroxyphenylacetaldehyde + H2O + NADP+ → 2 H+ + homovanillate + NADPH in the cytosol. 3-Methoxy-4-hydroxyphenylacetaldehyde:NADP+ oxidoreductase (EC 1.2.1.5), encoded by ALDH3B1 or ALDH3A1 or ALDH3B2. PMID 1898068. KEGG R04889; MetaNetX MNXR105380.
- 3-methoxytyramine + acetaldehyde → H2O + N-methylsalsolinol in the cytosol. 3-methoxytyramine to N-methylsalsolinol conversion, no gene assigned. PMID 8891913, 10556560. MetaNetX MNXR103579.
- dopamine + formaldehyde → 6,7-dihydroxy-1,2,3,4-tetrahydroisoquinoline + H2O in the cytosol. Pictet-Spengler condensation of dopamine with formaldehyde, no gene assigned. PMID 8891913. Rhea 74859; MetaNetX MNXR103617.
- dopamine + H2O2 → dopamine-O-quinone + 2 H2O in the cytosol. peroxidase (dopamine) (EC 1.11.1.7), encoded by EPX or LPO. PMID 9164836. MetaNetX MNXR103787.
- 5-(S-L-cysteinyl)-dopaquinone + L-dopa ⇌ 5-S-cysteinyldopa + L-dopaquinone in the cytosol. 5-(S-L-cysteinyl)-dopaquinone to 5-S-cysteinyldopa conversion, no gene assigned. PMID 10903891.
- 1,4-benzothiazine-O-quinonimine + 5-S-cysteinyldopa ⇌ 3,4-dihydro-1,4-benzothiazine-3-carboxylate + 5-(S-L-cysteinyl)-dopaquinone in the cytosol. 1,4-benzothiazine-O-quinonimine to 3,4-dihydro-1,4-benzothiazine-3-carboxylate conversion, no gene assigned. PMID 10490271, 10806337.
- 3,4-dihydro-1,4-benzothiazine-3-carboxylate → benzothiazine + CO2 + H+ in the cytosol. 3,4-dihydro-1,4-benzothiazine-3-carboxylate decarboxylation, no gene assigned. PMID 10806337, 10490271. MetaNetX MNXR206536.
- 3,5-dihydroxy-3,4-dihydro-1,4-benzothiazine ⇌ benzothiazine + H2O in the cytosol. 3,5-dihydroxy-3,4-dihydro-1,4-benzothiazine to benzothiazine conversion, no gene assigned. PMID 10806337, 10490271.
- 5-(S-L-cysteinyl)-dopaquinone → 1,4-benzothiazine-O-quinonimine + H+ + H2O in the cytosol. 5-(S-L-cysteinyl)-dopaquinone cyclisation, no gene assigned. PMID 10490271, 10806337. MetaNetX MNXR206534.
- L-dopaquinone → 2-carboxy-2,3-dihydro-5,6-dihydroxyindole + H+ in the cytosol. 2-carboxy-2,3-dihydro-5,6-dihydroxyindole to L-dopaquinone conversion, no gene assigned. PMID 11744399. KEGG R02962; MetaNetX MNXR97753.
- cysteine + L-dopaquinone → 5-S-cysteinyldopa in the cytosol. cysteine and L-dopaquinone to 5-S-cysteinyldopa conversion, no gene assigned. PMID 8931873, 8819121. KEGG R08848; MetaNetX MNXR112341.
- L-dopachrome + NADPH ⇌ dopachrome-O-semiquinone + H+ + NADP+ in the cytosol. crystallin zeta (L-dopachrome) (EC 1.6.5.5), encoded by CRYZ. PMID 12582999, 10903891. MetaNetX MNXR103531.
- L-dopachrome → 5,6-dihydroxyindole-2-carboxylate in the cytosol. L-Dopachrome delta7-delta2-isomerase (EC 5.3.3.12), encoded by DCT. Rhea 13042; KEGG R03673; MetaNetX MNXR148289.
- 5,6-dihydroxyindole-2-carboxylate + O2 → 5,6-indolequinone-2-carboxylate + H2O2 in the cytosol. tyrosinase (5,6-dihydroxyindole-2-carboxylate) (EC 1.1.3.-, 1.14.18.1), encoded by TYR or TYRP1. PMID 11171088. MetaNetX MNXR103829.
- 3,3-diiodo-L-thyronine + UDP-glucuronate → 3,3-diiodo-L-thyronine-beta-D-glucuronoside + H+ + UDP in the endoplasmic reticulum. glucuronosyltransferase (3,3-diiodo-L-thyronine) (EC 2.4.1.17), encoded by UGT2B10 or UGT2A3 or UGT2B28 or UGT3A1 or UGT2B4 or UGT1A6 or UGT3A2 or UGT2B7 or UGT2A1 or UGT2B15 or UGT2B17 or UGT2B11 or UGT1A5 or UGT1A9 or UGT1A1 or UGT1A8 or UGT1A10 or UGT1A3 or UGT1A7 or UGT1A4. PMID 7263841. MetaNetX MNXR103485.
- 3,3,5-triiodo-L-thyronine-beta-D-glucuronoside + H+ + UDP ⇌ reverse triiodthyronine + UDP-glucuronate in the cytosol. glucuronosyltransferase (3,3,5-triiodo-L-thyronine-beta-D-glucuronoside) (EC 2.4.1.17), encoded by UGT2B10 or UGT2A3 or UGT2B28 or UGT3A1 or UGT2B4 or UGT1A6 or UGT3A2 or UGT2B7 or UGT2A1 or UGT2B15 or UGT2B17 or UGT2B11 or UGT1A5 or UGT1A9 or UGT1A1 or UGT1A8 or UGT1A10 or UGT1A3 or UGT1A7 or UGT1A4. PMID 1339448, 7263841, 8405382.
- 3,3-diiodo-L-thyronine + iodide + NADP+ ⇌ NADPH + reverse triiodthyronine in the cytosol. thyroxine 5'-deiodinase (3,3-diiodo-L-thyronine to reverse triiodthyronine) (EC 1.21.99.4), encoded by DIO2 or DIO1.
- PAPS + reverse triiodthyronine → 3,5,3-triiodothyronine-4-sulfate + H+ + PAP in the cytosol. sulfotransferase (reverse triiodthyronine) (EC 2.8.2.-), encoded by SULT1B1 or SULT1C2. PMID 10199779, 9463486, 8767510, 11397879, 12039030.
- 3,5,3-triiodothyronine-4-sulfate + H2O → H+ + reverse triiodthyronine + sulfate in the cytosol. steroid sulfatase (3,5,3-triiodothyronine-4-sulfate) (EC 3.1.6.2), encoded by STS. PMID 3988241, 8767510, 2765556, 7263841, 11861502.
- triiodothyronine + UDP-glucuronate → 3,5,3-triiodo-L-thyronine-beta-D-glucuronoside + H+ + UDP in the cytosol. glucuronosyltransferase (3,5,3-triiodo-L-thyronine-beta-D-glucuronoside) (EC 2.4.1.17), encoded by UGT2B10 or UGT2A3 or UGT2B28 or UGT3A1 or UGT2B4 or UGT1A6 or UGT3A2 or UGT2B7 or UGT2A1 or UGT2B15 or UGT2B17 or UGT2B11 or UGT1A5 or UGT1A9 or UGT1A1 or UGT1A8 or UGT1A10 or UGT1A3 or UGT1A7 or UGT1A4. PMID 7263841, 8405382. MetaNetX MNXR103484.
- thyroxine + UDP-glucuronate → 3,5,3,5-tetraiodo-L-thyronine-beta-D-glucuronoside + H+ + UDP in the cytosol. glucuronosyltransferase (3,5,3,5-tetraiodo-L-thyronine-beta-D-glucuronoside) (EC 2.4.1.17), encoded by UGT2B10 or UGT2A3 or UGT2B28 or UGT3A1 or UGT2B4 or UGT1A6 or UGT3A2 or UGT2B7 or UGT2A1 or UGT2B15 or UGT2B17 or UGT2B11 or UGT1A5 or UGT1A9 or UGT1A1 or UGT1A8 or UGT1A10 or UGT1A3 or UGT1A7 or UGT1A4. PMID 7263841, 8405382. MetaNetX MNXR103482.
- 3,3-diiodo-L-thyronine + UDP-glucuronate → 3,3-diiodo-L-thyronine-beta-D-glucuronoside + H+ + UDP in the cytosol. glucuronosyltransferase (3,3-diiodo-L-thyronine) (EC 2.4.1.17), encoded by UGT2B10 or UGT2A3 or UGT2B28 or UGT3A1 or UGT2B4 or UGT1A6 or UGT3A2 or UGT2B7 or UGT2A1 or UGT2B15 or UGT2B17 or UGT2B11 or UGT1A5 or UGT1A9 or UGT1A1 or UGT1A8 or UGT1A10 or UGT1A3 or UGT1A7 or UGT1A4. PMID 7263841. MetaNetX MNXR103485.
- 3,5-diiodo-L-thyronine-beta-D-glucuronoside + H+ + UDP ⇌ 3,5-diiodo-L-thyronine + UDP-glucuronate in the cytosol. glucuronosyltransferase (3,5-diiodo-L-thyronine-beta-D-glucuronoside) (EC 2.4.1.17), encoded by UGT2B10 or UGT2A3 or UGT2B28 or UGT3A1 or UGT2B4 or UGT1A6 or UGT3A2 or UGT2B7 or UGT2A1 or UGT2B15 or UGT2B17 or UGT2B11 or UGT1A5 or UGT1A9 or UGT1A1 or UGT1A8 or UGT1A10 or UGT1A3 or UGT1A7 or UGT1A4. PMID 3988241, 7263841, 8333863. MetaNetX MNXR103481.
- 3,5-diiodo-L-thyronine + iodide + NADP+ ⇌ NADPH + triiodothyronine in the cytosol. thyroxine 5'-deiodinase (triiodothyronine) (EC 1.21.99.4), encoded by DIO2 or DIO1. MetaNetX MNXR205617.
- 3,3-diiodo-L-thyronine + iodide + NADP+ ⇌ NADPH + triiodothyronine in the cytosol. thyroxine 5'-deiodinase (3,3-diiodo-L-thyronine to triiodothyronine) (EC 1.21.99.4, 1.21.99.3), encoded by DIO3 or DIO2 or DIO1. MetaNetX MNXR158833.
- iodide + NADP+ + triiodothyronine ⇌ NADPH + thyroxine in the cytosol. 3,3',5-triiodo-L-thyronine,iodide:acceptor oxidoreductase (iodinating) (EC 1.21.99.4), encoded by DIO2 or DIO1. KEGG R03734; MetaNetX MNXR158839.
- 3,5-diiodo-L-thyronine + PAPS → 3,5-diiodo-L-thyronine-4-O-sulfate + H+ + PAP in the cytosol. sulfotransferase (3,5-diiodo-L-thyronine) (EC 2.8.2.-), encoded by SULT1B1 or SULT1C2. PMID 10199779, 9463486, 8767510, 11397879, 12039030. MetaNetX MNXR158837.
- 3,5-diiodo-L-thyronine-4-O-sulfate + H2O → 3,5-diiodo-L-thyronine + H+ + sulfate in the cytosol. steroid sulfatase (3,5-diiodo-L-thyronine-4-O-sulfate) (EC 3.1.6.2), encoded by STS. PMID 3988241, 8767510, 2765556, 7263841, 11861502. MetaNetX MNXR162450.
- 3,5-diiodo-L-thyronine + NADPH ⇌ 3-monoiodo-L-thyronine + iodide + NADP+ in the cytosol. thyroxine 5'-deiodinase (3,5-diiodo-L-thyronine) (EC 1.21.99.4), encoded by DIO2 or DIO1. MetaNetX MNXR205618.
- 3-monoiodo-L-thyronine + PAPS → 3-monoiodo-L-thyronine-4-O-sulfate + H+ + PAP in the cytosol. sulfotransferase (3-monoiodo-L-thyronine) (EC 2.8.2.-), encoded by SULT1B1 or SULT1C2. PMID 10199779, 9463486, 8767510, 11397879, 12039030. MetaNetX MNXR158838.
- 3-monoiodo-L-thyronine-4-O-sulfate + H2O → 3-monoiodo-L-thyronine + H+ + sulfate in the cytosol. steroid sulfatase (3-monoiodo-L-thyronine-4-O-sulfate) (EC 3.1.6.2), encoded by STS. PMID 3988241, 8767510, 2765556, 7263841, 11861502. MetaNetX MNXR103480.
- 3,5-diiodo-L-thyronine + UDP-glucuronate → 3,5-diiodo-L-thyronine-beta-D-glucuronoside + H+ + UDP in the endoplasmic reticulum. glucuronosyltransferase (3,5-diiodo-L-thyronine) (EC 2.4.1.17), encoded by UGT2B10 or UGT2A3 or UGT2B28 or UGT3A1 or UGT2B4 or UGT1A6 or UGT3A2 or UGT2B7 or UGT2A1 or UGT2B15 or UGT2B17 or UGT2B11 or UGT1A5 or UGT1A9 or UGT1A1 or UGT1A8 or UGT1A10 or UGT1A3 or UGT1A7 or UGT1A4. PMID 3988241, 7263841, 8333863. MetaNetX MNXR103481.
- 3,5-diiodo-L-thyronine + NADPH ⇌ 3-monoiodo-L-thyronine + iodide + NADP+ in the endoplasmic reticulum. thyroxine 5'-deiodinase (3,5-diiodo-L-thyronine) (EC 1.21.99.4), encoded by DIO2 or DIO1. MetaNetX MNXR205618.
- 3,3-diiodo-L-thyronine + iodide + NADP+ ⇌ NADPH + triiodothyronine in the endoplasmic reticulum. thyroxine 5'-deiodinase (3,3-diiodo-L-thyronine to triiodothyronine) (EC 1.21.99.4, 1.21.99.3), encoded by DIO3 or DIO2 or DIO1. MetaNetX MNXR158833.
- triiodothyronine + UDP-glucuronate → 3,5,3-triiodo-L-thyronine-beta-D-glucuronoside + H+ + UDP in the endoplasmic reticulum. glucuronosyltransferase (triiodothyronine) (EC 2.4.1.17), encoded by UGT2B10 or UGT2A3 or UGT2B28 or UGT3A1 or UGT2B4 or UGT1A6 or UGT3A2 or UGT2B7 or UGT2A1 or UGT2B15 or UGT2B17 or UGT2B11 or UGT1A5 or UGT1A9 or UGT1A1 or UGT1A8 or UGT1A10 or UGT1A3 or UGT1A7 or UGT1A4. PMID 7263841, 8405382. MetaNetX MNXR103484.
- 3,5-diiodo-L-thyronine + iodide + NADP+ ⇌ NADPH + triiodothyronine in the endoplasmic reticulum. thyroxine 5'-deiodinase (triiodothyronine) (EC 1.21.99.4), encoded by DIO2 or DIO1. MetaNetX MNXR205617.
- iodide + NADP+ + triiodothyronine ⇌ NADPH + thyroxine in the endoplasmic reticulum. 3,3',5-triiodo-L-thyronine,iodide:acceptor oxidoreductase (iodinating) (EC 1.21.99.4), encoded by DIO2 or DIO1. KEGG R03734; MetaNetX MNXR158839.
- thyroxine + UDP-glucuronate → 3,5,3,5-tetraiodo-L-thyronine-beta-D-glucuronoside + H+ + UDP in the endoplasmic reticulum. glucuronosyltransferase (thyroxine) (EC 2.4.1.17), encoded by UGT2B10 or UGT2A3 or UGT2B28 or UGT3A1 or UGT2B4 or UGT1A6 or UGT3A2 or UGT2B7 or UGT2A1 or UGT2B15 or UGT2B17 or UGT2B11 or UGT1A5 or UGT1A9 or UGT1A1 or UGT1A8 or UGT1A10 or UGT1A3 or UGT1A7 or UGT1A4. PMID 7263841, 8405382. MetaNetX MNXR103482.
- 3,3-diiodo-L-thyronine + iodide + NADP+ ⇌ NADPH + reverse triiodthyronine in the endoplasmic reticulum. thyroxine 5'-deiodinase (3,3-diiodo-L-thyronine to reverse triiodthyronine) (EC 1.21.99.4), encoded by DIO2 or DIO1.
- reverse triiodthyronine + UDP-glucuronate → 3,3,5-triiodo-L-thyronine-beta-D-glucuronoside + H+ + UDP in the endoplasmic reticulum. glucuronosyltransferase (reverse triiodthyronine) (EC 2.4.1.17), encoded by UGT2B10 or UGT2A3 or UGT2B28 or UGT3A1 or UGT2B4 or UGT1A6 or UGT3A2 or UGT2B7 or UGT2A1 or UGT2B15 or UGT2B17 or UGT2B11 or UGT1A5 or UGT1A9 or UGT1A1 or UGT1A8 or UGT1A10 or UGT1A3 or UGT1A7 or UGT1A4. PMID 1339448, 7263841, 8405382. MetaNetX MNXR103483.
- O2 + phenylalanine → 2-phenylacetamide + CO2 + H2O in the cytosol. L-phenylalanine:oxygen 2-oxidoreductase (decarboxylating) (EC 1.11.1.7), encoded by EPX. Rhea 10712; KEGG R00690; MetaNetX MNXR147040.
- 2-phenylacetamide + H2O → H+ + NH3 + phenylacetate in the cytosol. 2-phenylacetamide amidohydrolase (EC 3.5.1.4), encoded by FAAH2. Rhea 64820; KEGG R02540; MetaNetX MNXR152978.
- ATP + CoA + phenylacetate → AMP + phenylacetyl-CoA + PPi in the cytosol. Phenylacetate:CoA ligase, no gene assigned. Rhea 20956; KEGG R02539; MetaNetX MNXR189770.
- glutamine + phenylacetyl-CoA → CoA + phenylacetylglutamine in the cytosol. Phenylacetyl-CoA:L-glutamine alpha-N-phenylacetyltransferase, no gene assigned. Rhea 21844; KEGG R02576; MetaNetX MNXR188657.
- glycine + phenylacetyl-CoA → CoA + H+ + phenylacetylglycine in the cytosol. phenylacetyl-CoA:glycine N-phenylacetyltransferase (EC 2.3.1.13), encoded by GLYAT. Rhea 27851; KEGG R05841; MetaNetX MNXR188659.
- O2 + phenylalanine + tetrahydrobiopterin → 4alpha-hydroxytetrahydrobiopterin + tyrosine in the cytosol. L-phenylalanine,tetrahydrobiopterin:oxygen oxidoreductase(4-hydroxylating) (EC 1.14.16.1), encoded by PAH. KEGG R07211; MetaNetX MNXR190072.
- O2 + tetrahydrobiopterin + tyrosine → dihydrobiopterin + H2O + L-dopa in the cytosol. L-Tyrosine,tetrahydrobiopterin:oxygen oxidoreductase (3-hydroxylating) (EC 1.14.16.2), encoded by TH. KEGG R01815; MetaNetX MNXR189556.
- AKG + tyrosine → 4-hydroxyphenylpyruvate + glutamate in the cytosol. L-tyrosine:2-oxoglutarate aminotransferase (EC 2.6.1.1, 2.6.1.5, 2.6.1.57), encoded by GOT1 or GOT2 or TAT. PMID 15865, 3207426, 4396841, 7719646, 7999802. Rhea 15093; KEGG R00734; MetaNetX MNXR105000.
- 4-hydroxyphenylpyruvate → 2-hydroxy-3-(4-hydroxyphenyl)propenoate in the cytosol. 3-(4-Hydroxyphenyl)pyruvate keto-enol-isomerase (EC 5.3.2.1), encoded by MIF. KEGG R03342; MetaNetX MNXR137942.
- 4-hydroxyphenylpyruvate + O2 → CO2 + homogentisate in the cytosol. 4-Hydroxyphenylpyruvate:oxygen oxidoreductase (hydroxylating,decarboxylating) (EC 1.13.11.27), encoded by HPD. PMID 2014797, 3037254, 4627454. Rhea 16190; KEGG R02521; MetaNetX MNXR94843.
- homogentisate + O2 → 4-maleylacetoacetate + H+ in the cytosol. Homogentisate:oxygen 1,2-oxidoreductase (decyclizing) (EC 1.13.11.5), encoded by HGD. PMID 7705358, 9244427. Rhea 15450; KEGG R02519; MetaNetX MNXR100628.
- 4-maleylacetoacetate → fumarylacetoacetate in the cytosol. 4-Maleylacetoacetate cis-trans-isomerase (EC 5.2.1.2), encoded by GSTZ1. Rhea 14817; KEGG R03181; MetaNetX MNXR101325.
- fumarylacetoacetate + H2O → acetoacetate + fumarate + H+ in the cytosol. 4-fumarylacetoacetate fumarylhydrolase (EC 3.7.1.2), encoded by FAH. PMID 8364576. Rhea 10245; KEGG R01364; MetaNetX MNXR99706.
- 4-hydroxyphenylpyruvate + H+ + NADH → 4-hydroxyphenyllactate + NAD+ in the cytosol. aromatic 2-oxoacid reductase (4-hydroxyphenylpyruvate) (EC 1.1.1.110, 1.1.1.237), no gene assigned. MetaNetX MNXR94842.
- H2O + O2 + tyrosine → 4-hydroxyphenylpyruvate + H+ + H2O2 + NH3 in the cytosol. L-Tyrosine:oxygen oxidoreductase (deaminating) (EC 1.4.3.2), encoded by IL4I1. PMID 15865, 3207426, 4396841, 7719646, 7999802. Rhea 61248; KEGG R00729; MetaNetX MNXR104995.
- H+ + tyrosine → CO2 + tyramine in the cytosol. L-tyrosine carboxy-lyase (tyramine-forming) (EC 4.1.1.28), encoded by DDC. Rhea 14345; KEGG R00736; MetaNetX MNXR104990.
- SAM + tyramine → H+ + N-methyltyramine + SAH in the cytosol. S-Adenosyl-L-methionine:tyramine N-methyltransferase (EC 2.1.1.49, 2.1.1.6), encoded by COMT or TOMT or INMT. PMID 9813302, 10552930. Rhea 14865; KEGG R02384; MetaNetX MNXR188778.
- N-methyltyramine + SAM → H+ + hordenine + SAH in the cytosol. N-methyltyramine to hordenine conversion (EC 2.1.1.-), no gene assigned. Rhea 80991; KEGG R03943; MetaNetX MNXR189163.
- hordenine + O2 → H2O + N,N-dimethyldopaminequinone in the cytosol. tyrosinase (hordenine) (EC 1.14.18.1), encoded by TYR. PMID 10620346. MetaNetX MNXR103839.
- H2O + O2 + tyramine → 4-hydroxyphenylacetaldehyde + H+ + H2O2 + NH3 in the cytosol. tyramine:oxygen oxidoreductase(deaminating)(flavin-containing) (EC 1.4.3.4, 1.4.3.21), encoded by AOC1 or MAOB or AOC3 or AOC2 or MAOA. Rhea 30591; KEGG R02382; MetaNetX MNXR104996.
- 4-hydroxyphenylacetaldehyde + H2O + NAD+ → 4-hydroxyphenylacetate + 2 H+ + NADH in the cytosol. 4-hydroxyphenylacetaldehyde:NAD+ oxidoreductase (EC 1.2.1.5), encoded by ALDH3B1 or ALDH3A1 or ALDH3B2 or ALDH1A3. Rhea 17273; KEGG R02695; MetaNetX MNXR154007.
- 4-hydroxyphenylacetaldehyde + H2O + NADP+ → 4-hydroxyphenylacetate + 2 H+ + NADPH in the cytosol. 4-Hydroxyphenylacetaldehyde:NADP+ oxidoreductase (EC 1.2.1.5), encoded by ALDH3B1 or ALDH3A1 or ALDH3B2. KEGG R02697; MetaNetX MNXR95016.
- O2 + tyrosine → H2O + L-dopaquinone in the cytosol. L-Tyrosine,L-dopa:oxygen oxidoreductase (EC 1.14.18.1), encoded by TYR. Rhea 18117; KEGG R02078; MetaNetX MNXR116062.
- 3,3-diiodo-L-thyronine + PAPS → 3,3-diiodo-L-thyronine-4-O-sulfate + H+ + PAP in the cytosol. 3,3-diiodo-L-thyronine sulfation (EC 2.8.2.-), encoded by NDST1 or UST or CHST10 or SULT4A1 or CHST7 or HS2ST1 or CHST9 or GAL3ST2 or NDST3 or SULT1B1 or HS6ST3 or GAL3ST4 or SULT1C4 or SULT1C2. PMID 10199779, 9463486, 8767510, 11397879, 12039030. Rhea 67892; MetaNetX MNXR103478.
- 3,3-diiodo-L-thyronine-4-O-sulfate + H2O → 3,3-diiodo-L-thyronine + H+ + sulfate in the cytosol. steroid sulfatase (3,3-diiodo-L-thyronine-4-O-sulfate) (EC 3.1.6.2), encoded by STS. PMID 8767510, 2765556, 7263841, 11861502, 3988241. MetaNetX MNXR103477.

Genes: GLYAT, GLYATL2, GLYATL1, IDO1, TDO2, IDO2, AFMID, KYNU, KMO, KYAT3, KYAT1, CAT, ACMSD, ALDH8A1, GCDH, AADAT, DDC, INMT, AOC1, MAOB, MAOA, ALDH3A2, ALDH2, ALDH1B1, ALDH9A1, ALDH7A1, COMT, TOMT, GOT1L1, MGST1, GSTO2, GSTP1, MGST2, GSTZ1, GSTT2B, GSTM1, GSTM5, GSTM3, MGST3, GSTO1, HPGDS, GSTM4, GSTA4, GSTA3, GSTA5, GSTK1, GSTM2, GSTA1, GSTA2, GOT1, GOT2, TAT, HPD, MIF, TH, DBH, PNMT, ALDH3B1, ALDH3A1, ALDH3B2, ALDH1A3, ADHFE1, ADH6, ADH1A, ADH7, ADH5, ADH4, ADH1C, AOC3, AOC2, IL4I1, HGD, FAH, UGT2B10, UGT2A3, UGT2B28, UGT3A1, UGT2B4, UGT1A6, UGT3A2, UGT2B7, UGT2A1, UGT2B15, UGT2B17, UGT2B11, UGT1A5, UGT1A9, UGT1A1, UGT1A8, UGT1A10, UGT1A3, UGT1A7, UGT1A4, TYR, EPX, LPO, MPO, TPO, CRYZ, DIO3, DIO2, DIO1, NDST1, UST, CHST10, SULT4A1, CHST7, HS2ST1, CHST9, GAL3ST2, NDST3, SULT1B1, HS6ST3, GAL3ST4, SULT1C4, SULT1C2, STS, DCT, TYRP1, FAAH2, PAH

Subsystem: Phenylalanine, tyrosine and tryptophan biosynthesis